FGF9 (Homo sapiens): relations recorded in Comparative Toxicogenomics Database
Gene-to-gene relations here were derived automatically, often by joining two papers through a shared chemical. They need not mean that one gene acts on the other.

FGF9 catalyses a step that precedes the step catalysed by ABCC3 [PMID 22798350, 35066093]; AGT [PMID 22798350, 22872763, 28235592]; AKR1C2 [PMID 11158055, 22798350, 22872763]; AKR1C3 [PMID 19010312, 20036328, 22798350, 22872763, 25463305]; AKR1C4 [PMID 11158055, 22798350, 22872763]; AKR1D1 [PMID 18624455, 22798350, 22872763]; CGA [PMID 18401014, 19228890, 19603415, 20610540, 22798350, 22872763 and 4 more]; CXCL8 [PMID 15780010, 22798350, 22872763]; FLG [PMID 22798350, 30245359]; FSHB [PMID 15781295, 15967414, 16837613, 17954979, 18401014, 18635743 and 9 more]; INHBA [PMID 20660033, 22798350, 22872763]; LHB [PMID 15525572, 15967414, 16303614, 16522735, 17379658, 17760987 and 9 more]; PAEP [PMID 17649829, 22798350]; SRD5A1 [PMID 22798350, 22872763, 23183084, 25463305]; TGFB1 [PMID 18635743, 22798350, 22872763].
FGF9 changes the state of ABCG5 [PMID 17055487, 22798350, 22872763]; ABCG8 [PMID 17055487, 22798350, 22872763]; ACYP1 [PMID 22798350, 27156127]; ADORA1 [PMID 19698761, 22798350]; AGR2 [PMID 20531310, 22798350]; AGT [PMID 19698761, 22798350]; AHR [PMID 10478797, 15026081, 16489025, 16675542, 20436506, 20631324 and 5 more]; AICDA [PMID 19139166, 22798350]; AKT1 [PMID 1374684, 1381348, 2466336, 2833705, 7543144, 7624799 and 117 more]; APP [PMID 12182891, 22798350]; AR [PMID 12676605, 14565775, 14751673, 15597887, 15994348, 17021048 and 10 more]; ARF6 [PMID 22798350, 27156127]; ARNT [PMID 16675542, 22071320, 22235307, 22798350, 24299737]; ATP4A [PMID 22798350, 27156127]; BECN1 [PMID 21034808, 22798350]; BID [PMID 12574206, 16413991, 19095654, 22615136, 22798350, 22872763 and 2 more]; BLOC1S1 [PMID 22798350, 29389661, 32088792]; BRCA1 [PMID 16417649, 16489025, 20631324, 22798350]; BRD8 [PMID 22798350, 29389661, 32088792]; BTRC [PMID 22798350, 26990689]; C2CD3 [PMID 22798350, 27156127]; CACNA1E [PMID 22798350, 23197648]; CACNB3 [PMID 22798350, 23197648]; CAD [PMID 16675542, 22798350]; CAPN1 [PMID 22798350, 24440569].
FGF9 changes the state of CARM1 [PMID 20360387, 22798350]; CASP3 [PMID 15615701, 19095654, 19347870, 21732360, 22798350, 22872763 and 4 more]; CASP9 [PMID 22798350, 33484789]; CATSPERE [PMID 22798350, 27156127]; CBX3 [PMID 22798350, 27156127]; CCDC158 [PMID 22798350, 27156127]; CCDC47 [PMID 22798350, 27156127]; CCL2 [PMID 10614622, 22798350]; CCN5 [PMID 22798350, 29389661]; CCND1 [PMID 9705214, 19838210, 22798350]; CCNE1 [PMID 22798350, 23624423]; CCNG2 [PMID 22596188, 22798350]; CD58 [PMID 22798350, 27156127]; CDC14A [PMID 22798350, 27156127]; CDK2 [PMID 9705214, 18850315, 22798350, 22872763]; CDK4 [PMID 9705214, 22798350]; CDKN1A [PMID 9705214, 18850315, 20696891, 22798350, 22872763, 23684557]; CDKN1B [PMID 18850315, 22798350, 22872763]; CEBPB [PMID 17395694, 22798350]; CHD9 [PMID 22798350, 29389661]; CHRNA3 [PMID 11711029, 22798350]; CHRNA4 [PMID 11517245, 22798350, 22872763]; CHRNB2 [PMID 11517245, 22798350, 22872763]; CHRNB4 [PMID 11711029, 22798350]; CNOT1 [PMID 22798350, 29389661].
FGF9 changes the state of COG3 [PMID 22798350, 27156127]; COMT [PMID 22798350, 30684530]; CREBBP [PMID 16417649, 17872375, 19620290, 19698761, 22798350, 24771768 and 5 more]; CRH [PMID 20702571, 22798350, 22872763]; CRHR1 [PMID 20702571, 22798350, 22872763]; CTNNB1 [PMID 22798350, 26990689, 27156127]; CTSD [PMID 2278856, 7498097, 7909315, 8384872, 8385571, 17157789 and 3 more]; CXCL12 [PMID 20549624, 22798350]; CXCL8 [PMID 16517565, 19401270, 22798350]; CYC1 [PMID 22798350, 27156127]; CYP17A1 [PMID 14522586, 22798350, 22872763]; CYP1A1 [PMID 15026081, 15837795, 15964790, 16675542, 22235307, 22798350 and 1 more]; CYP1B1 [PMID 19563207, 22071320, 22798350, 24299737]; CYP2A6 [PMID 17646279, 22798350]; CYP2C9 [PMID 21768169, 22798350, 22872763]; CYP3A4 [PMID 9047321, 22798350]; DEK [PMID 22798350, 23071688]; DHRS9 [PMID 20404318, 22798350]; DHX30 [PMID 22798350, 29389661]; DNAJA3 [PMID 22798350, 27156127]; DNAJB11 [PMID 22798350, 27156127]; DNMT1 [PMID 20631324, 22798350, 32986415]; DNMT3B [PMID 22798350, 30684530]; DYSF [PMID 22798350, 27156127]; E2F1 [PMID 22798350, 28880708].
FGF9 changes the state of EDN1 [PMID 21795739, 22798350, 22872763]; EFHD2 [PMID 22798350, 27156127]; EFR3A [PMID 22798350, 27156127]; EGFR [PMID 22798350, 31468104]; EIF2S1 [PMID 22798350, 27156127]; ENAH [PMID 22798350, 27156127]; EP300 [PMID 16489025, 22798350, 23665804, 24771768, 25088689, 25725483 and 4 more]; ESR1 [PMID 8858116, 9048584, 9168004, 9391166, 9439733, 9460653 and 201 more]; ESR2 [PMID 8650195, 9492041, 10619402, 10964929, 11014220, 11258963 and 61 more]; ESRRG [PMID 22798350, 22935422]; EZH2 [PMID 22798350, 25088689]; FAS [PMID 19139166, 22798350]; FHL2 [PMID 15666801, 22798350]; FLNC [PMID 22798350, 27156127]; FLT1 [PMID 19828145, 22798350]; FOS [PMID 17157789, 22798350]; FOXM1 [PMID 20208560, 22798350]; FOXO1 [PMID 21768169, 22798350, 22872763]; G6PC1 [PMID 21768169, 22798350, 22872763]; GH1 [PMID 15772906, 22798350, 22872763]; GIPC1 [PMID 22798350, 27156127]; GLUD1 [PMID 22798350, 27156127]; GNA12 [PMID 22798350, 27156127]; GNAQ [PMID 22798350, 23665804, 27156127, 29389661, 32088792]; GNB3 [PMID 1374684, 1381348, 2466336, 2833705, 7543144, 7567982 and 118 more].
FGF9 changes the state of GNRH1 [PMID 10566683, 22798350, 22872763]; GPC4 [PMID 22798350, 27156127]; GPER1 [PMID 17088055, 21300668, 22798350, 25616260, 28858478, 29790728]; GPS2 [PMID 19858209, 22798350]; GREB1 [PMID 20068169, 20846786, 22798350, 23019147, 23583297, 24299737 and 2 more]; GSK3B [PMID 22798350, 26990689]; GSN [PMID 22798350, 29389661]; H1-3 [PMID 22798350, 27156127]; H19 [PMID 17962382, 22798350]; HDAC1 [PMID 16489025, 22798350, 30684530]; HELZ2 [PMID 22798350, 29389661, 32088792]; HNF4A [PMID 21768169, 22798350, 22872763]; HOXA10 [PMID 15236964, 15890768, 22798350]; HOXB9 [PMID 22798350, 27182052]; HOXC6 [PMID 22798350, 25725483]; HR [PMID 22798350, 29389661]; HSD11B1 [PMID 22798350, 25526675]; HSD17B10 [PMID 22798350, 22872763, 25526675, 27156127]; HSD17B2 [PMID 21972996, 22798350]; HSDL2 [PMID 22798350, 25526675]; HSF2 [PMID 17395694, 22798350]; HSPA7 [PMID 22798350, 27156127]; HSPB1 [PMID 11174852, 19698761, 22798350]; HSPB8 [PMID 22071320, 22798350, 31614463]; HSPH1 [PMID 22798350, 31614463].
FGF9 changes the state of HTR1A [PMID 21990073, 22798350]; IDH3A [PMID 22798350, 27156127]; IGF1 [PMID 15809018, 17872375, 19920132, 22798350, 22872763]; IGF1R [PMID 16024245, 19815064, 22798350, 23094148]; IGF2 [PMID 16037384, 22798350]; IGFBP1 [PMID 20085912, 22798350, 22872763, 26604029]; IGFBP2 [PMID 15809018, 22798350, 22872763]; IGFBP3 [PMID 15809018, 22798350, 22872763]; IL11 [PMID 20074812, 22798350, 22872763]; IL12A [PMID 20130130, 22798350, 22872763]; IL12B [PMID 20130130, 22798350, 22872763]; IL1B [PMID 16934544, 22798350]; IL1RN [PMID 16934544, 22798350]; IL6 [PMID 12538720, 15528032, 15983630, 16134523, 17000234, 17266178 and 8 more]; ILK [PMID 22798350, 29389661, 32088792]; INF2 [PMID 22798350, 27156127]; INHBA [PMID 17636213, 22798350, 22872763]; IRS1 [PMID 19435893, 22798350]; ITGB3BP [PMID 22798350, 29389661]; JMJD1C [PMID 22798350, 29389661]; JPT2 [PMID 22798350, 27156127]; JUN [PMID 17088408, 17395694, 22798350]; JUND [PMID 22798350, 23019147]; KARS1 [PMID 22798350, 27156127]; KAT2B [PMID 22798350, 24771768].
FGF9 changes the state of KAT5 [PMID 22798350, 29389661, 32088792]; KHDRBS2 [PMID 22798350, 27156127]; KLK3 [PMID 15950459, 22798350]; KLRC1 [PMID 17962382, 22798350]; KLRC3 [PMID 17395694, 22798350]; KMT2B [PMID 22798350, 29389661]; KMT2C [PMID 22798350, 25088689, 25725483, 27182052]; KMT2D [PMID 22798350, 25088689, 32088792]; KRT19 [PMID 20160136, 22798350]; KRT28 [PMID 22798350, 27156127]; KRT33B [PMID 22798350, 27156127]; L1CAM-AS1 [PMID 22798350, 27156127]; LCN2 [PMID 19698761, 22798350]; LCOR [PMID 22798350, 23665804, 29389661, 32088792]; LEP [PMID 16048798, 22798350, 22872763]; LHB [PMID 909588, 3299987, 16614383, 17629525, 22798350]; LHX4 [PMID 22798350, 31614463]; LLGL2 [PMID 17962382, 22798350]; LMNB2 [PMID 22798350, 27156127]; LRRFIP1 [PMID 22798350, 27156127]; MAGOH [PMID 22798350, 27156127]; MAP4K3 [PMID 22798350, 23019147]; MBD2 [PMID 20631324, 22798350, 30684530]; MED1 [PMID 15650019, 22798350, 29389661, 32088792]; MED25 [PMID 22798350, 27273787].
FGF9 changes the state of MEN1 [PMID 22798350, 29389661]; MGMT [PMID 22798350, 29389661]; MIR34B [PMID 22113133, 22798350]; MMP1 [PMID 17157789, 22798350]; MMP2 [PMID 22798350, 36142876]; MMP3 [PMID 16009159, 22798350, 22872763]; MMP7 [PMID 16009159, 22798350, 22872763]; MMP9 [PMID 20951759, 22798350]; MT-ATP6 [PMID 21034808, 22798350]; MTA1 [PMID 22798350, 29389661]; MYC [PMID 17157789, 19698761, 22798350, 23071688]; MYH10 [PMID 16901965, 22798350]; N4BP3 [PMID 22798350, 27156127]; NCOA1 [PMID 10964929, 15236964, 15650019, 16489025, 16819505, 17135255 and 13 more]; NCOA2 [PMID 10964929, 15084758, 17395694, 17872375, 19838210, 20404318 and 7 more]; NCOA3 [PMID 17157789, 17395694, 17872375, 17910454, 18997820, 19620290 and 10 more]; NCOA6 [PMID 22798350, 23665804, 29389661, 32088792]; NCOR1 [PMID 17157789, 17872375, 19698761, 19858209, 20696891, 22798350 and 3 more]; NCOR2 [PMID 19698761, 22798350]; NDUFS3 [PMID 22798350, 27156127]; NELFB [PMID 22798350, 23665804, 29389661, 32088792]; NEMF [PMID 22798350, 27156127]; NFKB1 [PMID 10614622, 22798350]; NFKBIB [PMID 22798350, 29389661, 32088792]; NKD1 [PMID 17962382, 22798350].
FGF9 changes the state of NMNAT1 [PMID 22798350, 24771768]; NOTCH1 [PMID 19838210, 22798350]; NR0B1 [PMID 22798350, 29389661, 32088792]; NR0B2 [PMID 22798350, 29389661, 32088792]; NR1I2 [PMID 14613717, 15650019, 16054614, 21291553, 22223399, 22798350 and 2 more]; NR1I3 [PMID 21768169, 22798350, 22872763]; NR3C1 [PMID 16507850, 17509631, 18060946, 22798350, 22872763, 23183181]; NRBF2 [PMID 22798350, 29389661]; NRIP1 [PMID 22071320, 22798350, 23383871, 23665804, 29389661, 32088792]; NSD1 [PMID 22798350, 29389661, 32088792]; NTPCR [PMID 22798350, 27156127]; ORM1 [PMID 8946472, 16901474, 22798350, 22872763]; ORM2 [PMID 8946472, 22798350, 22872763]; P2RX4 [PMID 22798350, 27156127]; PABPN1 [PMID 22798350, 27156127]; PAK6 [PMID 22798350, 29389661, 32088792]; PAPSS1 [PMID 22798350, 27156127]; PARP1 [PMID 21732360, 21990073, 22798350]; PCK1 [PMID 21768169, 22798350, 22872763]; PDGFA [PMID 15866426, 22798350]; PDGFB [PMID 15866426, 22798350]; PDK3 [PMID 22798350, 27156127]; PELP1 [PMID 22798350, 23665804, 29389661, 32088792]; PGAM4 [PMID 22798350, 27156127]; PGR [PMID 1544902, 4375319, 7414049, 8812239, 14579009, 14667981 and 12 more].
FGF9 changes the state of PHB2 [PMID 18997820, 22798350]; PIAS1 [PMID 15666801, 22798350]; PLAT [PMID 3119194, 22798350]; PLEKHG3 [PMID 22798350, 27156127]; PNRC1 [PMID 22798350, 29389661, 32088792]; PNRC2 [PMID 22798350, 23665804]; POLR2A [PMID 22798350, 25725483, 27182052]; POU5F1 [PMID 22132214, 22798350, 27551335]; PPARA [PMID 22798350, 29134746]; PPARGC1A [PMID 22798350, 29389661, 32088792]; PPARGC1B [PMID 22798350, 29389661]; PPRC1 [PMID 22798350, 23665804, 29389661, 32088792]; PRAME [PMID 22798350, 23665804, 29389661, 32088792]; PRKCE [PMID 22798350, 31614463]; PRL [PMID 3141044, 9112368, 10652244, 12030773, 15811834, 15950373 and 15 more]; PROX1 [PMID 22798350, 29389661, 32088792]; PSME3 [PMID 22798350, 27156127]; PTGS2 [PMID 17872375, 22798350]; PTHLH [PMID 9790998, 22798350]; PTK2 [PMID 9860891, 11335189, 11583108, 11875334, 12387416, 12402979 and 54 more]; PUF60 [PMID 22798350, 27156127]; RABEP1 [PMID 22798350, 27156127]; RB1 [PMID 22798350, 28880708]; RBBP7 [PMID 22798350, 27156127]; RBL2 [PMID 22798350, 29389661].
FGF9 changes the state of RCOR1 [PMID 22798350, 24771768]; RELA [PMID 10614622, 22798350, 24771768]; RFFL [PMID 22798350, 27156127]; RORA [PMID 21359227, 22798350]; SCAND1 [PMID 22798350, 32088792]; SEMG1 [PMID 22798350, 27156127]; SERPINB9 [PMID 14617632, 22798350]; SF1 [PMID 22798350, 27156127]; SHBG [PMID 15081833, 15556074, 22798350, 22872763, 25349334]; SHC1 [PMID 1374684, 1381348, 2466336, 2833705, 7543144, 7559490 and 133 more]; SIN3A [PMID 19620290, 22798350]; SIRT1 [PMID 22798350, 24771768]; SIRT2 [PMID 22798350, 24771768]; SLC25A1 [PMID 22798350, 27156127]; SLC30A9 [PMID 22798350, 23665804, 29389661]; SMC4 [PMID 22798350, 27156127]; SMPDL3B [PMID 22798350, 27156127]; SMYD1 [PMID 22798350, 27156127]; SNRPF [PMID 22798350, 27156127]; SOCS3 [PMID 16055089, 22798350]; SORBS1 [PMID 22798350, 27156127]; SP1 [PMID 16675542, 17088408, 22798350, 23733894]; SPAG1 [PMID 22798350, 27156127]; SPATA13 [PMID 17962382, 22798350]; SPTB [PMID 22798350, 27156127].
FGF9 changes the state of SRA1 [PMID 22798350, 34499926]; SRC [PMID 22798350, 31468104]; SRPRB [PMID 22798350, 27156127]; STUB1 [PMID 16037132, 22798350]; SULT1E1 [PMID 22798350, 23959441]; TFF1 [PMID 8168101, 14617632, 16972788, 17157789, 17872378, 19698761 and 10 more]; TFF2 [PMID 20696891, 22798350]; TGFB1 [PMID 16403803, 22798350, 22872763]; TGFB1I1 [PMID 22798350, 29389661]; THEM6 [PMID 22798350, 27156127]; THRAP3 [PMID 22798350, 27156127]; TMEM121B [PMID 17962382, 20404318, 22798350]; TMEM205 [PMID 22798350, 27156127]; TNF [PMID 15866426, 22798350, 32328699]; TOMM70 [PMID 22798350, 27156127]; TP53 [PMID 22113133, 22798350]; TRAF6 [PMID 22798350, 29625166]; TRERF1 [PMID 22798350, 29389661]; TRIM2 [PMID 22798350, 27156127]; TRIM24 [PMID 22798350, 32088792]; TRIP4 [PMID 22798350, 32088792]; TRRAP [PMID 22798350, 23665804, 32088792]; TSC22D3 [PMID 22798350, 23183181]; TSFM [PMID 22798350, 27156127]; TSKU [PMID 22071320, 22798350].
FGF9 changes the state of TTF1 [PMID 19698761, 22798350]; TUBB2A [PMID 22798350, 27156127]; TXNRD1 [PMID 22798350, 23665804, 29389661, 32088792]; UBE2I [PMID 15666801, 22798350]; UBE3A [PMID 22798350, 23665804, 29389661]; VDR [PMID 17088408, 22798350]; VEGFA [PMID 16888808, 17289903, 18252963, 19828145, 22798350, 22872763 and 1 more]; VIM [PMID 22798350, 27156127]; WIPI1 [PMID 22798350, 29389661, 32088792]; WWC1 [PMID 22798350, 31614463]; XBP1 [PMID 20068169, 22798350, 25721606]; ZNHIT3 [PMID 22798350, 29389661, 32088792].
FGF9 controls expression of A2M [PMID 34480604]; ABCC1 [PMID 34480604]; ACSL5 [PMID 34480604]; ACTN2 [PMID 34480604]; AFP [PMID 34480604]; ALB [PMID 34480604]; ALDOA [PMID 34480604]; AMHR2 [PMID 34480604]; ANXA1 [PMID 34480604]; APOA1 [PMID 34480604]; ASCL1 [PMID 34480604]; BMP5 [PMID 34480604]; CAMK2B [PMID 34480604]; CDC20 [PMID 34480604]; CDH10 [PMID 34480604]; CEACAM6 [PMID 34480604]; CIDEC [PMID 34480604]; COL3A1 [PMID 34480604]; CRYAB [PMID 34480604]; CYP24A1 [PMID 34480604]; CYP26B1 [PMID 34480604]; CYP3A5 [PMID 34480604]; DCC [PMID 34480604]; DCN [PMID 34480604]; DCX [PMID 34480604].
FGF9 controls expression of DHRS9 [PMID 34480604]; DNAJB1 [PMID 34480604]; EBF1 [PMID 34480604]; EBF3 [PMID 34480604]; ECSCR [PMID 34480604]; EGLN3 [PMID 34480604]; ELAVL3 [PMID 34480604]; ELAVL4 [PMID 34480604]; EMX2 [PMID 34480604]; ESRG [PMID 34480604]; FABP1 [PMID 34480604]; FAH [PMID 34480604]; FBXO32 [PMID 34480604]; FGB [PMID 34480604]; FGF7 [PMID 34480604]; FLRT3 [PMID 34480604]; FLT1 [PMID 34480604]; FOXD3 [PMID 34480604]; FOXG1 [PMID 34480604]; GADD45A [PMID 34480604]; GATA6 [PMID 34480604]; GCLC [PMID 34480604]; GCLM [PMID 34480604]; GPR183 [PMID 34480604]; GPX2 [PMID 34480604].
FGF9 controls expression of GRIA2 [PMID 34480604]; GRIA3 [PMID 34480604]; GSTA1 [PMID 34480604]; GSTA2 [PMID 34480604]; GSTO1 [PMID 34480604]; GSTP1 [PMID 34480604]; GUCY1A1 [PMID 34480604]; H2BC14 [PMID 34480604]; HAND2 [PMID 34480604]; HAVCR1 [PMID 34480604]; HES5 [PMID 34480604]; HMOX1 [PMID 34480604]; HOXA1 [PMID 34480604]; HOXA2 [PMID 34480604]; HOXA5 [PMID 34480604]; HOXB3 [PMID 34480604]; HOXD4 [PMID 34480604]; HOXD8 [PMID 34480604]; IFI44 [PMID 34480604]; IGFBP7 [PMID 34480604]; IL1R1 [PMID 34480604]; ISL1 [PMID 34480604]; KEAP1 [PMID 34480604]; KRT6A [PMID 34480604]; LCK [PMID 34480604].
FGF9 controls expression of LEF1 [PMID 34480604]; LUM [PMID 34480604]; MAFG [PMID 34480604]; MLIP [PMID 34480604]; MMP1 [PMID 34480604]; MPZL1 [PMID 34480604]; MYL4 [PMID 34480604]; NQO1 [PMID 34480604]; NR2F1 [PMID 34480604]; NR2F2 [PMID 34480604]; PDE1A [PMID 34480604]; PLN [PMID 34480604]; POU5F1 [PMID 34480604]; RARA [PMID 34480604]; RBM20 [PMID 34480604]; RRAD [PMID 34480604]; SCARB1 [PMID 34480604]; SEMA3C [PMID 34480604]; SERPINA1 [PMID 34480604]; SFRP2 [PMID 34480604]; SH3BP5 [PMID 34480604]; SOX1 [PMID 34480604]; SOX2 [PMID 34480604]; SPTSSB [PMID 34480604]; SQSTM1 [PMID 34480604].
FGF9 controls expression of SRXN1 [PMID 34480604]; STMN2 [PMID 34480604]; TBX2 [PMID 34480604]; TBX3 [PMID 21098263]; TF [PMID 34480604]; TFAP2A [PMID 34480604]; TFAP2B [PMID 34480604]; TM4SF4 [PMID 34480604]; TTR [PMID 34480604]; TXNRD1 [PMID 34480604]; UGT2A3 [PMID 34480604]; VCAM1 [PMID 34480604]; VGLL1 [PMID 34480604]; ZFAND2A [PMID 34480604].
FGF9 controls production of 17beta-estradiol [PMID 22798350]; pregnenolone [PMID 22798350]; progesterone [PMID 22798350, 22872763].
FGF9 has its expression controlled by IL10 [PMID 16173061]; NOG [PMID 27188386].
FGF9 is affected by 1-chloro-2,4-dinitrobenzene [PMID 20146380]; 15-acetyldeoxynivalenol [PMID 23792671]; 17beta-estradiol [PMID 12072406, 14602803, 17404688, 21098263]; 2,3,4,7,8-Pentachlorodibenzofuran [PMID 19358281]; 2,3,7,8-tetrachlorodibenzodioxine [PMID 19358281, 20106945, 21632981, 26377647, 30203000, 36370075]; 2-(2-amino-3-methoxyphenyl)chromen-4-one [PMID 20464547]; 2-palmitoylglycerol [PMID 37199045]; 3,3',4,4',5-pentachlorobiphenyl [PMID 19358281]; 3-Nitrobenzanthrone [PMID 34036453]; 8-Br-cAMP [PMID 22079614]; Arsenic [PMID 25304211]; Benzo[k]fluoranthene [PMID 19358281]; Dasatinib [PMID 20579391]; S-(1,2-dichlorovinyl)-L-cysteine [PMID 35811015]; SB-202190 [PMID 20464547]; acrylamide [PMID 32763439]; aflatoxin B1 [PMID 27153756]; all-trans-retinoic acid [PMID 7656983, 15621532, 21934132]; belinostat [PMID 26272509, 27188386]; benzo[a]pyrene [PMID 16002475, 19358281, 20464547, 23735875, 27901495]; benzo[a]pyrene diol epoxide I [PMID 20382639]; bis(2-chloroethyl) sulfide; bisphenol A [PMID 22732146, 25181051, 27685785, 31601247]; bisphenol F [PMID 31601247]; butanal [PMID 26079696].
FGF9 is affected by dibenz[a,h]anthracene [PMID 19358281]; divanadium pentaoxide [PMID 17459161]; dorsomorphin [PMID 27188386]; entinostat [PMID 26272509, 27188386]; ethylparaben [PMID 37690743]; fulvestrant [PMID 14602803, 31601247]; irinotecan [PMID 18927307]; iron dichloride [PMID 35984750]; isopentenyl diphosphate [PMID 14704367]; lipopolysaccharide [PMID 35811015]; mercury dibromide [PMID 27188386]; methylmercury chloride [PMID 23179753, 27188386, 28001369]; p-chloromercuribenzoic acid [PMID 26272509, 27188386]; panobinostat [PMID 26272509, 27188386]; phenylmercury acetate [PMID 26272509, 27188386]; phenytoin [PMID 14741686]; polychlorinated dibenzodioxine [PMID 19358281]; polycyclic arene [PMID 16002475, 20464547]; progesterone [PMID 17404688]; sunitinib [PMID 31533062]; tetraphene [PMID 19358281]; torcetrapib [PMID 23228038]; trichostatin A [PMID 24935251, 26272509, 27188386]; triclosan [PMID 30510588]; tunicamycin [PMID 29453283].
FGF9 is affected by valproic acid [PMID 23179753, 24383497, 24935251, 26272509, 27188386, 28001369]; vorinostat [PMID 26272509, 27188386]; zoledronic acid [PMID 24714768].